Automatic matches of the figure's words to Homo sapiens gene names (unchecked): RAB8A, MAP2K1, ME1, PCDHB16, SNRPE, DCC, TIMP1

Caption: Synthesis of cysteine-based analogs lacking the polyisoprenyl moiety (NSL-YHJ-2-62).
Paper: Synthetic Optimization and MAPK Pathway Activation Anticancer Mechanism of Polyisoprenylated Cysteinyl Amide Inhibitors. Nada Tawfeeq, et al. Cancers (Basel). 2021 Nov;13(22):5757. PMC8616522, S3
Pathway figure: Synthetic Optimization and MAPK Pathway Activation Anticancer Mechanism of Polyisoprenylated Cysteinyl Amide Inhibitors
